Regulon: NiaR regulon
Species: Clostridium bolteae ATCC BAA-613
Database: RegPrecise 3
Biological process: NAD biosynthesis
Effector: Niacin
Regulator family: NiaR
Regulator locus tag: CLOBOL_03917
Regulog: NiaR - Clostridia-3
Regulator type: Transcription factor
Regulation mode: repressor
Size: 4 genes in 1 operons
Method: comparative genomics reconstruction; positions are relative to the first gene's start codon

Regulated operons:
Operon nadA-nadB-nadC-niaR
  Site: CCTATATGTCTTGTCACATGTA at -108 (score 5.1)
  nadA (CLOBOL_03914): Quinolinate synthetase (EC 4.1.99.-)
  nadB (CLOBOL_03915): L-aspartate oxidase (EC 1.4.3.16)
  nadC (CLOBOL_03916): Quinolinate phosphoribosyltransferase [decarboxylating] (EC 2.4.2.19)
  niaR (CLOBOL_03917): NAD biosynthesis transcription regulator, HTH_11 family
